MDM31 (SGD:S000001237)
GO-CAM causal activity model. Organism: Saccharomyces cerevisiae S288C.

Annotated activities:
- MDM31 acts in intracellular monoatomic ion homeostasis [mutant phenotype: PMID 16020778]
- MDM31 has no recorded molecular function [no data found: GO_REF:0000015]
- MDM31 acts in mitochondrion inheritance [mutant phenotype: PMID 15631992]
- MDM31 acts in regulation of cardiolipin metabolic process [genetic interaction: PMID 22403410]
- MDM31 acts in mitochondrion organization [mutant phenotype: PMID 16020778]
Other statements:
- MDM31 (located in mitochondrial inner membrane) [direct assay: PMID 15631992]
- MDM31 (located in nucleus) [high throughput direct assay: PMID 14562095]